Relations of Homo sapiens CUX1 in PhosphoSitePlus, through Pathway Commons

CUX1 has its phosphorylation controlled by ATR [PMID 18077418]; PRKACA [PMID 16574653, 19276368, 19351860, 20686112, 21712546, 22964224 and 9 more].